Target: EIF3A
Organism: Homo sapiens
Identifier: Q14152
Protein name: Eukaryotic translation initiation factor 3 subunit A

Regulation collected from pathway and interaction resources:
1. BZW2 (eIF5-mimic protein 1) activates EIF3A [SIGNOR; PMID 31643092]
2. EIF1 (Eukaryotic translation initiation factor 1) activates EIF3A [DIP, Wang; PMID 23623729]
3. EIF1AX (Eukaryotic translation initiation factor 1A, X-chromosomal) activates EIF3A [DIP, Wang; PMID 23623729]
4. PRKCB (Protein kinase C beta type) acts on EIF3A [PhosphoSite; PMID 17322308]
5. Signalling regulators without a cited paper, each acts on EIF3A: AURKA [PhosphoPoint]
6. Signalling regulators without a cited paper, each activates EIF3A: CASP1, CASP10, CASP2, CASP3, CASP4, CASP5, CASP6, CASP7, CASP8, CASP9, EIF5, MLST8, MTOR, RPS6KB1, RPTOR [Wang]
7. FOXP3 (Forkhead box protein P3) regulates transcription of EIF3A [HTRIdb; PMID 20554955]
8. Transcription factors without a cited paper, each regulates transcription of EIF3A: E2F1 [PAZAR, RegNetwork, TRED, DoRothEA confidence A]
9. hsa-miR-875-5p targets the mRNA of EIF3A [miRTarBase; PMID 33000235]
10. Phosphorylation at Ser1364 by PRKCB [PhosphoSite]
11. Binding partners, no direction known: EIF3B [BioGRID, HINT, HPRD, IntAct, Lit-BM-17, SPIKE, Wang; PMID 8995410, 11169732, 14688252, 17469741, 18628297, 19245811, 32680882, 32883864, 33289941, 35271311, 35489072, 38287194, 38641729, 9822659, 14519125, 16541103]; EIF3C [DIP, HINT, IntAct, Wang; PMID 23623729, 25171412, 32680882, 32883864, 33289941, 33961781, 35489072, 37802027, 38287194, 38641729]; EIF3D [HINT, InnateDB, IntAct, SPIKE, Wang; PMID 17353931, 23623729, 33961781, 35271311, 37802027, 18628297, 17145710]; EIF3E [HINT, IntAct, SPIKE, Wang; PMID 17353931, 23623729, 33961781, 35271311, 17145710]; EIF3F [HINT, IntAct, SPIKE, Wang; PMID 17353931, 23623729, 24396066, 25171412, 32680882, 32883864, 33289941, 33961781, 35489072, 37802027, 38287194, 38641729, 17145710]; EIF3G [HINT, HPRD, Lit-BM-17, Wang; PMID 24396066, 33961781, 35271311, 9822659, 14519125, 26186194, 9341143]; EIF3H [HINT, IntAct, SPIKE, Wang; PMID 17353931, 19615732, 23623729, 32680882, 32883864, 33289941, 33961781, 35489072, 37802027, 38287194, 38641729, 17145710]; EIF3I [BioGRID, HINT, HPRD, IntAct, SPIKE, Wang; PMID 8995409, 17353931, 33961781, 35271311, 17145710]; EIF3J [HPRD, Wang; PMID 9822659]; EIF3K [HINT, IntAct, SPIKE, Wang; PMID 17353931, 23623729, 35271311, 17145710]; EIF3L [HINT, IntAct, SPIKE, Wang; PMID 17353931, 23623729, 33961781, 17145710]; EIF3M [HINT, IntAct, SPIKE, Wang; PMID 17353931, 23623729, 25171412, 32680882, 32883864, 33289941, 33961781, 35271311, 35489072, 37802027, 38287194, 38641729, 17145710]; EIF4B [HINT, HPRD, IntAct, SPIKE; PMID 16763566, 8816444]; EIF4E [Cui2007, Wang]; EIF4G1 [Cui2007, HPRD, Wang; PMID 16541103]; EIF4G2 [Cui2007, HPRD, Wang; PMID 10611228]; RPS21 [HINT, Wang; PMID 32680882, 32883864, 33289941, 35489072, 38287194, 38641729]; RPS26 [HINT, Wang; PMID 32680882, 32883864, 33289941, 35489072, 37802027, 38287194, 38641729]; RPS3A [HINT, Wang; PMID 32680882, 32883864, 33289941, 35489072, 37802027, 38287194, 38641729]; RPSA [HINT, Wang; PMID 32680882, 32883864, 33289941, 35489072, 38287194, 38641729]; UPF1 [HPRD, IntAct, Lit-BM-17; PMID 18423202]; YWHAZ [HINT, Lit-BM-17, SPIKE; PMID 15161933, 20936779]

Intercellular roles and location: intracellular